Pathway: IMP biosynthesis via de novo pathway
Organism: Cronobacter sakazakii (strain ATCC BAA-894) (Enterobacter sakazakii)

Class: Purine metabolism

Sub-pathway: 5-amino-1-(5-phospho-D-ribosyl)imidazole-4-carboxamide from 5-amino-1-(5-phospho-D-ribosyl)imidazole-4-carboxylate
Step 1 of 2: Phosphoribosylaminoimidazole-succinocarboxamide synthase, gene purC (ESA_00773), UniProt A7ML04, EC 6.3.2.6
  5-amino-1-(5-phospho-D-ribosyl)imidazole-4-carboxylate + L-aspartate + ATP = (2S)-2-[5-amino-1-(5-phospho-beta-D-ribosyl)imidazole-4-carboxamido]succinate + ADP + phosphate + 2 H(+) [RHEA:22628]
  Evidence for the pathway: by sequence model

Sub-pathway: 5-formamido-1-(5-phospho-D-ribosyl)imidazole-4-carboxamide from 5-amino-1-(5-phospho-D-ribosyl)imidazole-4-carboxamide (10-formyl THF route)
Step 1 of 1: Bifunctional purine biosynthesis protein PurH, gene purH (ESA_03670), UniProt A7MJ89, EC 2.1.2.3, 3.5.4.10
  (6R)-10-formyltetrahydrofolate + 5-amino-1-(5-phospho-beta-D-ribosyl)imidazole-4-carboxamide = 5-formamido-1-(5-phospho-D-ribosyl)imidazole-4-carboxamide + (6S)-5,6,7,8-tetrahydrofolate [RHEA:22192]
  IMP + H2O = 5-formamido-1-(5-phospho-D-ribosyl)imidazole-4-carboxamide [RHEA:18445]
  Evidence for the pathway: by sequence model

Sub-pathway: IMP from 5-formamido-1-(5-phospho-D-ribosyl)imidazole-4-carboxamide
Step 1 of 1: Bifunctional purine biosynthesis protein PurH, gene purH (ESA_03670), UniProt A7MJ89, EC 2.1.2.3, 3.5.4.10
  (6R)-10-formyltetrahydrofolate + 5-amino-1-(5-phospho-beta-D-ribosyl)imidazole-4-carboxamide = 5-formamido-1-(5-phospho-D-ribosyl)imidazole-4-carboxamide + (6S)-5,6,7,8-tetrahydrofolate [RHEA:22192]
  IMP + H2O = 5-formamido-1-(5-phospho-D-ribosyl)imidazole-4-carboxamide [RHEA:18445]
  Evidence for the pathway: by sequence model

Sub-pathway: N(2)-formyl-N(1)-(5-phospho-D-ribosyl)glycinamide from N(1)-(5-phospho-D-ribosyl)glycinamide (formate route)
Step 1 of 1: Formate-dependent phosphoribosylglycinamide formyltransferase, gene purT (ESA_01392), UniProt A7MEA0, EC 6.3.1.21
  N(1)-(5-phospho-beta-D-ribosyl)glycinamide + formate + ATP => N(2)-formyl-N(1)-(5-phospho-beta-D-ribosyl)glycinamide + ADP + phosphate + H(+) [RHEA:24829]
  Function: Involved in the de novo purine biosynthesis. Catalyzes the transfer of formate to 5-phospho-ribosyl-glycinamide (GAR), producing 5-phospho-ribosyl-N-formylglycinamide (FGAR). Formate is provided by PurU via hydrolysis of 10-formyl-tetrahydrofolate.
  Evidence for the pathway: by sequence model

Sub-pathway: 5-amino-1-(5-phospho-D-ribosyl)imidazole from N(2)-formyl-N(1)-(5-phospho-D-ribosyl)glycinamide
Step 2 of 2: Phosphoribosylformylglycinamidine cyclo-ligase, gene purM (ESA_00762), UniProt A7ML12, EC 6.3.3.1
  2-formamido-N(1)-(5-O-phospho-beta-D-ribosyl)acetamidine + ATP = 5-amino-1-(5-phospho-beta-D-ribosyl)imidazole + ADP + phosphate + H(+) [RHEA:23032]
  Location: Cytoplasm
  Evidence for the pathway: by sequence model
